One subsystem of OptFlux repository model iCAC490, a genome-scale metabolic model of Clostridium acetobutylicum ATCC 824: 54 reactions and 1 gene.

reaction | equation | compartment | EC | gene rule | PMID
NaN | H2O <-> | extracellular | - | Unassigned | -
NaN | Orthophosphate <-> | extracellular | - | Unassigned | -
NaN | CO2 <-> | extracellular | - | Unassigned | -
NaN | NH3 <-> | extracellular | - | Unassigned | -
NaN | L-Glutamate -> | extracellular | - | Unassigned | -
NaN | 2-Oxoglutarate -> | extracellular | - | Unassigned | -
NaN | D-Glucose <-> | extracellular | - | Unassigned | -
NaN | Acetate <-> | extracellular | - | Unassigned | -
NaN | Glycine -> | extracellular | - | Unassigned | -
NaN | Succinate -> | extracellular | - | Unassigned | -
NaN | L-Lysine -> | extracellular | - | Unassigned | -
NaN | Formate -> | extracellular | - | Unassigned | -
NaN | Sulfate <-> | extracellular | - | Unassigned | -
NaN | L-Glutamine -> | extracellular | - | Unassigned | -
NaN | L-Methionine -> | extracellular | - | Unassigned | -
NaN | H+ <-> | extracellular | - | Unassigned | -
NaN | Sucrose -> | extracellular | - | Unassigned | -
NaN | sn-Glycerol 3-phosphate -> | extracellular | - | Unassigned | -
NaN | D-Fructose -> | extracellular | - | Unassigned | -
NaN | Uracil -> | extracellular | - | Unassigned | -
NaN | Glycerol -> | extracellular | - | Unassigned | -
NaN | Biotin -> | extracellular | - | Unassigned | -
NaN | D-Ribose -> | extracellular | - | Unassigned | -
NaN | L-Leucine -> | extracellular | - | Unassigned | -
NaN | Putrescine -> | extracellular | - | Unassigned | -
NaN | Reduced ferredoxin -> | extracellular | - | Unassigned | -
NaN | N-Acetyl-D-Glucosamine -> | extracellular | - | Unassigned | -
NaN | L-Proline -> | extracellular | - | Unassigned | -
NaN | (S)-Malate -> | extracellular | - | Unassigned | -
NaN | D-Mannose -> | extracellular | - | Unassigned | -
NaN | L-Valine -> | extracellular | - | Unassigned | -
NaN | Cellobiose -> | extracellular | - | Unassigned | -
NaN | (S)-Lactate -> | extracellular | - | Unassigned | -
NaN | L-Threonine -> | extracellular | - | Unassigned | -
NaN | Ethanolamine -> | extracellular | - | Unassigned | -
NaN | Acetone -> | extracellular | - | Unassigned | -
NaN | Lactose -> | extracellular | - | Unassigned | -
NaN | Nitrate -> | extracellular | - | Unassigned | -
NaN | Butanoic acid <-> | extracellular | - | Unassigned | -
NaN | D-Gluconic acid -> | extracellular | - | Unassigned | -
NaN | Hydrogen -> | extracellular | - | Unassigned | -
NaN | Spermidine -> | extracellular | - | Unassigned | -
NaN | Thioredoxin -> | extracellular | - | Unassigned | -
NaN | Xanthine -> | extracellular | - | Unassigned | -
NaN | Mannitol -> | extracellular | - | Unassigned | -
NaN | L-Isoleucine -> | extracellular | - | Unassigned | -
NaN | Acetoin -> | extracellular | - | Unassigned | -
NaN | Ethanol -> | extracellular | - | Unassigned | -
NaN | 4-Aminobenzoate -> | extracellular | - | Unassigned | -
NaN | Nitrogen <-> | extracellular | - | Unassigned | -
NaN | Spermine -> | extracellular | - | Unassigned | -
NaN | Galactitol -> | extracellular | - | Unassigned | -
NaN | 1-Butanol -> | extracellular | - | Unassigned | -
NaN | Biomass -> | cytoplasm | - | Unassigned | -

Subsystem: Exchange reactions